Relations of Homo sapiens GINS4 in Comparative Toxicogenomics Database, through Pathway Commons
This database curates links between chemicals and genes. Its gene-to-gene pairs are inferred by rule, often only because both genes are linked to the same chemical, so the cited papers may not show a direct effect.

GINS4 has its expression controlled by NOG [PMID 27188386].
GINS4 is affected by Dasatinib [PMID 20579391]; Enterolactone [PMID 19167446]; N(alpha)-methyl-L-tryptophan [PMID 31054353]; acrylamide [PMID 32763439]; aflatoxin B1 [PMID 20106945, 21632981, 22100608, 23630614, 25378103]; all-trans-retinoic acid [PMID 33167477]; benzo[a]pyrene [PMID 21632981, 22316170, 27901495, 32234424]; benzo[a]pyrene diol epoxide I [PMID 20018196, 26238291]; bisphenol A [PMID 25181051, 29275510, 33221593, 35598803]; cadmium dichloride [PMID 24527689]; cisplatin [PMID 27392435, 27594783]; copper(II) sulfate [PMID 19549813]; coumestrol [PMID 19167446]; cyclosporin A [PMID 20106945, 21632981, 25562108]; dioxygen [PMID 26516004]; dorsomorphin [PMID 27188386]; ethyl methanesulfonate [PMID 23649840]; formaldehyde [PMID 23649840]; methyl methanesulfonate [PMID 23649840]; niclosamide [PMID 36318118]; p-chloromercuribenzoic acid [PMID 26272509, 27188386]; quercetin [PMID 21632981]; quinolin-8-ol [PMID 21632981]; sodium arsenite [PMID 29361514, 34032870]; sunitinib [PMID 31533062].
GINS4 is affected by testosterone [PMID 33359661]; urethane [PMID 28818685].